Smc3: innate immunity interactions
Curated in InnateDB. Organism: Mus musculus.

- Eed interacts with Smc3 (physical association). coimmunoprecipitation, stem cell, embryo, PMID 24457600; affinity chromatography technology, PMID 24457600